ModelSEED biochemistry: compounds

sch 210972 (cpd39375): formula C25H33NO6, charge -2; SMILES C/C=C(\C)[C@H]1C=C[C@H]2C[C@@H](C)C[C@@H](C)[C@@H]2[C@H]1/C([O-])=C1/C(=O)N[C@@H](CC(C)(O)C(=O)[O-])C1=O; InChIKey AVZATKWNGXCSDN-IIRHHVPJSA-L; synonyms (2S)-3-{(2S,4Z)-4-[{(1R,2S,4aR,6S,8R,8aS)-2-[(2E)-but-2-en-2-yl]-6,8-dimethyl-1,2,4a,5,6,7,8,8a-octahydronaphthalen-1-yl}(oxido)methylidene]-3,5-dioxopyrrolidin-2-yl}-2-hydroxy-2-methylpropanoate; sch 210972 dianion; ChEBI 167897; reaction: (2S)-3-[(2S)-3,5-dioxo-4-[(2E,4R,6R,8E,10E,12E)-4,6,12-trimethyltetradeca-2,8,10,12-tetraenoyl]pyrrolidin-2-yl]-2-hydroxy-2-methylpropanoate <=> sch 210972 (rxn56276)
1'-[1-acyl-2-(9-hydroxy-(10E,12Z)-octadecadienoyl)-sn-glycero-3-phospho]-3'-[1,2-diacyl-sn-glycero-3-phospho]-glycerol (cpd39377): formula C30H47O18P2R3, charge -2; SMILES *C(=O)OC[C@H](COP(=O)([O-])OCC(O)COP(=O)([O-])OC[C@@H](COC(*)=O)OC(=O)CCCCCCCC(O)/C=C/C=C\CCCCC)OC(*)=O; synonyms 9-HODE-cardiolipin(2-); ChEBI 167908; reaction: H2O + 1'-[1-acyl-2-(9-hydroxy-(10E,12Z)-octadecadienoyl)-sn-glycero-3-phospho]-3'-[1,2-diacyl-sn-glycero-3-phospho]-glycerol <=> H+ + 9-OH-18:2-10t,12c + 1'-[1,2-diacyl-sn-glycero-3-phospho],3'-[1-acyl-sn-glycero-3-phospho]-glycerol (rxn56277)
(2S,4R)-4-hydroxy-4-methylglutamate (cpd39378): formula C6H10NO5, charge -1; SMILES CC(O)(C[C@H]([NH3+])C(=O)[O-])C(=O)[O-]; InChIKey ONTAOGAXMOTXQW-BBIVZNJYSA-M; ChEBI 167910; reaction: ATP + 8 NADPH + 3 S-Adenosyl-L-methionine + 11 H+ + 8 Malonyl-CoA + (2S,4R)-4-hydroxy-4-methylglutamate => 6 H2O + 8 NADP + 8 CoA + 8 CO2 + PPi + AMP + 3 S-Adenosyl-homocysteine + (2R)-3-[(2S)-3,5-dioxo-4-[(2E,4R,6R,8E,10E,12E)-4,6,12-trimethyltetradeca-2,8,10,12-tetraenoyl]pyrrolidin-2-yl]-2-hydroxy-2-methylpropanoate (rxn56287)
sch 210971 (cpd39379): formula C25H33NO6, charge -2; SMILES C/C=C(\C)[C@H]1C=C[C@H]2C[C@@H](C)C[C@@H](C)[C@@H]2[C@H]1/C([O-])=C1/C(=O)N[C@@H](CC(C)(O)C(=O)[O-])C1=O; InChIKey AVZATKWNGXCSDN-UGIHOUBQSA-L; ChEBI 167911; reaction: (2R)-3-[(2S)-3,5-dioxo-4-[(2E,4R,6R,8E,10E,12E)-4,6,12-trimethyltetradeca-2,8,10,12-tetraenoyl]pyrrolidin-2-yl]-2-hydroxy-2-methylpropanoate <=> sch 210971 (rxn56288)
(R)-2-methylimino-1-phenylpropan-1-ol (cpd39382): formula C10H13NO, charge 0; SMILES CN=C(C)[C@H](O)c1ccccc1; InChIKey WJOBFSVTSCWIDG-JTQLQIEISA-N; synonyms (1R)-2-(methylimino)-1-phenylpropan-1-ol; ChEBI 16825; reaction: NAD + Ephedrine <=> NADH + 2 H+ + (R)-2-methylimino-1-phenylpropan-1-ol (rxn49051)
(1R,3R,6S,7E,10S,12R)-17-methoxy-3,10,12-trimethyl-16-oxatricyclo[12.2.1.0(1,6)]heptadeca-4,7,14(17)-triene-9,13,15-trione (cpd39385): formula C20H24O5, charge 0; SMILES COC1=C2C(=O)O[C@@]13C[C@@H](C)C=C[C@H]3/C=C/C(=O)[C@@H](C)C[C@@H](C)C2=O; InChIKey ANVVFZSODIYUDY-DDZDEMDSSA-N; ChEBI 169926; reaction: (2R,4S,6E,8E,10E)-1-(4-methoxy-5-methylidene-2-oxo-2,5-dihydrofuran-3-yl)-2,4-dimethyldodeca-6,8,10-triene-1,5-dione <=> (1R,3R,6S,7E,10S,12R)-17-methoxy-3,10,12-trimethyl-16-oxatricyclo[12.2.1.0(1,6)]heptadeca-4,7,14(17)-triene-9,13,15-trione (rxn56278)
(1R,3R,6S,7E,10S,12R)-17-hydroxy-3,10,12-trimethyl-16-oxatricyclo[12.2.1.0(1,6)]heptadeca-4,7,14(17)-triene-9,13,15-trione (cpd39386): formula C19H21O5, charge -1; SMILES C[C@@H]1C[C@H](C)C(=O)/C=C/[C@@H]2C=C[C@H](C)C[C@@]23OC(=O)C(=C3[O-])C1=O; InChIKey OWDPBNOVKXSRIH-RSAQLFCCSA-M; ChEBI 169927; reaction: (2R,4S,6E,8E,10E)-1-(4-hydroxy-5-methylidene-2-oxo-2,5-dihydrofuran-3-yl)-2,4-dimethyldodeca-6,8,10-triene-1,5-dione <=> (1R,3R,6S,7E,10S,12R)-17-hydroxy-3,10,12-trimethyl-16-oxatricyclo[12.2.1.0(1,6)]heptadeca-4,7,14(17)-triene-9,13,15-trione (rxn56279)
(2R,4S,6E,8E,10E)-1-(4-methoxy-5-methylidene-2-oxo-2,5-dihydrofuran-3-yl)-2,4-dimethyldodeca-6,8,10-triene-1,5-dione (cpd39387): formula C20H24O5, charge 0; SMILES C=C1OC(=O)C(C(=O)[C@H](C)C[C@H](C)C(=O)/C=C/C=C/C=C/C)=C1OC; InChIKey DWDVLBRQUCLSIZ-JKCIQWBTSA-N; ChEBI 169928; reaction: (2R,4S,6E,8E,10E)-1-(4-methoxy-5-methylidene-2-oxo-2,5-dihydrofuran-3-yl)-2,4-dimethyldodeca-6,8,10-triene-1,5-dione <=> (1R,3R,6S,7E,10S,12R)-17-methoxy-3,10,12-trimethyl-16-oxatricyclo[12.2.1.0(1,6)]heptadeca-4,7,14(17)-triene-9,13,15-trione (rxn56278)
(2R,4S,6E,8E,10E)-1-(4-hydroxy-5-methylidene-2-oxo-2,5-dihydrofuran-3-yl)-2,4-dimethyldodeca-6,8,10-triene-1,5-dione (cpd39388): formula C19H21O5, charge -1; SMILES C=C1OC(=O)C(C(=O)[C@H](C)C[C@H](C)C(=O)/C=C/C=C/C=C/C)=C1[O-]; InChIKey IHDUVTNKEYLVTO-NLJBVMSWSA-M; ChEBI 169929; reaction: (2R,4S,6E,8E,10E)-1-(4-hydroxy-5-methylidene-2-oxo-2,5-dihydrofuran-3-yl)-2,4-dimethyldodeca-6,8,10-triene-1,5-dione <=> (1R,3R,6S,7E,10S,12R)-17-hydroxy-3,10,12-trimethyl-16-oxatricyclo[12.2.1.0(1,6)]heptadeca-4,7,14(17)-triene-9,13,15-trione (rxn56279)
a 1-(beta-D-galactosyl)-2-(2-hydroxyacyl)sphing-4-enine (cpd39395): formula C26H49NO9R, charge 1; SMILES *C(=O)C(O)[NH2+][C@@H](CO[C@@H]1O[C@H](CO)[C@H](O)[C@H](O)[C@H]1O)[C@H](O)/C=C/CCCCCCCCCCCCC; synonyms 1-(beta-D-galactosyl)-2-(2-hydroxyacyl)sphingosines; 1-(beta-D-galactosyl)-2-N-(2-hydroxyacyl)sphingosine; 1-(beta-D-galactosyl)-2-N-(2-hydroxyacyl)sphingosines; ChEBI 16994; reaction: UDP-D-galactopyranose + a N-(2-hydroxyacyl)sphing-4-enine <=> UDP + H+ + a 1-(beta-D-galactosyl)-2-(2-hydroxyacyl)sphing-4-enine (rxn48649)
kaempferol 3-O-(6-O-malonyl-beta-D-glucoside) (cpd39396): formula C24H20O14, charge -2; SMILES O=C([O-])CC(=O)OC[C@H]1O[C@@H](Oc2c(-c3ccc(O)cc3)oc3cc([O-])cc(O)c3c2=O)[C@H](O)[C@@H](O)[C@@H]1O; InChIKey XEXCLTHHXIWUHO-UJKBSQBPSA-L; synonyms kaempferol 3-O-beta-D-(6''-O-malonyl)-glucoside; kaempferol 3-malonylglucoside; MetaCyc CPD-21600; ChEBI 169943; reaction: Malonyl-CoA + Kaempferol 3-O-glucoside <=> CoA + kaempferol 3-O-(6-O-malonyl-beta-D-glucoside) (rxn56292)
kaempferol 7-O-(6-O-malonyl-beta-D-glucoside) (cpd39397): formula C24H20O14, charge -2; SMILES O=C([O-])CC(=O)OC[C@H]1O[C@@H](Oc2cc(O)c3c(=O)c([O-])c(-c4ccc(O)cc4)oc3c2)[C@H](O)[C@@H](O)[C@@H]1O; InChIKey FIVFPODHFQLHTO-ZQIGZIPLSA-L; synonyms kaempferol 7-O-beta-D-(6''-O-malonyl)-glucoside; kaempferol 7-malonylglucoside; MetaCyc CPD-21601; ChEBI 169945; reaction: Malonyl-CoA + kaempferol 7-O-glucoside <=> CoA + kaempferol 7-O-(6-O-malonyl-beta-D-glucoside) (rxn56294)
6-O-malonyl-rhaponticin (cpd39398): formula C24H25O12, charge -1; SMILES COc1ccc(/C=C/c2cc(O)cc(O[C@@H]3O[C@H](COC(=O)CC(=O)[O-])[C@@H](O)[C@H](O)[C@H]3O)c2)cc1O; InChIKey FZBULCMNVYWMJO-YKQZOWBRSA-M; synonyms 3-hydroxy-5-[(E)-2-(3-hydroxy-4-methoxyphenyl)ethenyl]phenyl 6-O-(carboxylatoacetyl)-beta-D-glucopyranoside; 6-O-malonyl-rhaponticin anion; 6-O-malonyl-trans-rhaponticin anion; ChEBI 169946; reaction: Malonyl-CoA + Rhapontin <=> CoA + 6-O-malonyl-rhaponticin (rxn56295)
(2S)-naringenin 7-O-(6-O-malonyl-beta-D-glucoside) (cpd39399): formula C24H23O13, charge -1; SMILES O=C([O-])CC(=O)OC[C@H]1O[C@@H](Oc2cc(O)c3c(c2)O[C@H](c2ccc(O)cc2)CC3=O)[C@H](O)[C@@H](O)[C@@H]1O; InChIKey AFZVEROKPWBXGE-ORBVZETASA-M; ChEBI 169950; reaction: Malonyl-CoA + Prunin <=> CoA + (2S)-naringenin 7-O-(6-O-malonyl-beta-D-glucoside) (rxn56296)
L-threonyl-L-threonine (cpd39400): formula C8H16N2O5, charge 0; SMILES C[C@@H](O)[C@H]([NH3+])C(=O)N[C@H](C(=O)[O-])[C@@H](C)O; InChIKey DSGIVWSDDRDJIO-ZXXMMSQZSA-N; synonyms (2S,3R)-2-{[(2S,3R)-2-azaniumyl-3-hydroxybutanoyl]amino}-3-hydroxybutanoate; H-L-Thr-L-Thr-OH zwitterion; H-Thr-Thr-OH zwitterion; L-Thr-L-Thr zwitterion; L-threonyl-L-threonine zwitterion; T-T zwitterion; TT zwitterion; threoninyl-threonine zwitterion; ChEBI 169953; reaction: H2O + L-threonyl-L-threonine => 2 L-Threonine (rxn56297)
L-threonyl-L-serine (cpd39401): formula C7H14N2O5, charge 0; SMILES C[C@@H](O)[C@H]([NH3+])C(=O)N[C@@H](CO)C(=O)[O-]; InChIKey GXDLGHLJTHMDII-WISUUJSJSA-N; synonyms (2S)-2-{[(2S,3R)-2-azaniumyl-3-hydroxybutanoyl]amino}-3-hydroxypropanoate; H-Thr-Ser-OH zwitterion; L-Thr-L-Ser zwitterion; L-threonyl-L-serine zwitterion; T-S zwitterion; TS zwitterion; threonylserine zwitterion; ChEBI 169954; reaction: H2O + L-threonyl-L-serine <=> L-Serine + L-Threonine (rxn56298)
L-seryl-L-threonine (cpd39402): formula C7H14N2O5, charge 0; SMILES C[C@@H](O)[C@H](NC(=O)[C@@H]([NH3+])CO)C(=O)[O-]; InChIKey LDEBVRIURYMKQS-WISUUJSJSA-N; synonyms (2S,3R)-2-{[(2S)-2-azaniumyl-3-hydroxypropanoyl]amino}-3-hydroxybutanoate; H-Ser-Thr-OH zwitterion; L-Ser-L-Thr zwitterion; L-seryl-L-threonine zwitterion; S-T zwitterion; ST zwitterion; serinylthreonine zwitterion; ChEBI 169955; reaction: H2O + L-seryl-L-threonine <=> L-Serine + L-Threonine (rxn56300)
glycyl-L-histidine (cpd39403): formula C8H13N4O3, charge 1; SMILES [NH3+]CC(=O)N[C@@H](Cc1c[nH]c[nH+]1)C(=O)[O-]; InChIKey YIWFXZNIBQBFHR-LURJTMIESA-O; synonyms (2S)-2-(2-azaniumylacetamido)-3-(1H-imidazol-4-yl)propanoate; G-H zwitterion; GH zwitterion; Gly-L-His zwitterion; glycyl-L-histidine zwitterion; glycylhistidine zwitterion; ChEBI 169956; reaction: H2O + glycyl-L-histidine <=> Glycine + H+ + L-Histidine (rxn56301)
L-alanyl-L-cysteine (cpd39404): formula C6H12N2O3S, charge 0; SMILES C[C@H]([NH3+])C(=O)N[C@@H](CS)C(=O)[O-]; InChIKey JQDFGZKKXBEANU-IMJSIDKUSA-N; synonyms (2R)-2-{[(2S)-2-azaniumylpropanoyl]amino}-3-sulfanylpropanoate; A-C zwitterion; AC zwitterion; L-Ala-L-Cys zwitterion; L-alanyl-L-cysteine zwitterion; alanylcysteine zwitterion; ChEBI 169958; reaction: H2O + L-alanyl-L-cysteine <=> L-Alanine + L-Cysteine (rxn56302)
5beta-cholestane-3alpha,7alpha,25-triol (cpd39405): formula C27H48O3, charge 0; SMILES C[C@H](CCCC(C)(C)O)[C@H]1CC[C@H]2[C@@H]3[C@H](O)C[C@@H]4C[C@H](O)CC[C@]4(C)[C@H]3CC[C@]12C; InChIKey UROPIWALBBMYRP-JTKZRGNMSA-N; ChEBI 169972; reaction: O2 + 5beta-Cholestane-3alpha,7alpha-diol + reduced [NADPH--hemoprotein reductase] <=> H2O + H+ + 5beta-cholestane-3alpha,7alpha,25-triol + oxidized [NADPH--hemoprotein reductase] (rxn56303)
5beta-cholestane-3alpha,7alpha,12alpha,25-tetrol (cpd39406): formula C27H48O4, charge 0; SMILES C[C@H](CCCC(C)(C)O)[C@H]1CC[C@H]2[C@@H]3[C@H](O)C[C@@H]4C[C@H](O)CC[C@]4(C)[C@H]3C[C@H](O)[C@]12C; InChIKey NTIXPPFPXLYJCT-RNUSRIHUSA-N; ChEBI 169973; reaction: O2 + 3alpha,7alpha,12alpha-Trihydroxycoprostane + reduced [NADPH--hemoprotein reductase] <=> H2O + H+ + 5beta-cholestane-3alpha,7alpha,12alpha,25-tetrol + oxidized [NADPH--hemoprotein reductase] (rxn56305)
O(6)-methyl-dGTP (cpd39407): formula C11H15N5O13P3, charge -3; SMILES COc1nc(N)nc2c1ncn2[C@H]1C[C@H](O)[C@@H](COP(=O)([O-])OP(=O)([O-])OP(=O)([O-])O)O1; InChIKey DBLXDDWXGWLUAZ-RRKCRQDMSA-K; ChEBI 169974; reaction: H2O + O(6)-methyl-dGTP => PPi + H+ + O(6)-methyl-dGMP (rxn56355)
O(6)-methyl-dGMP (cpd39408): formula C11H14N5O7P, charge -2; SMILES COc1nc(N)nc2c1ncn2[C@H]1C[C@H](O)[C@@H](COP(=O)([O-])[O-])O1; InChIKey GFRAHVJOXXMIDI-RRKCRQDMSA-L; ChEBI 169975; reaction: H2O + O(6)-methyl-dGTP => PPi + H+ + O(6)-methyl-dGMP (rxn56355)
N(6)-methyl-dAMP (cpd39409): formula C11H14N5O6P, charge -2; SMILES CNc1ncnc2c1ncn2[C@H]1C[C@H](O)[C@@H](COP(=O)([O-])[O-])O1; InChIKey MGKYNCZAQIZDCV-XLPZGREQSA-L; ChEBI 169976; reaction: H2O + N(6)-methyl-dATP => PPi + 2 H+ + N(6)-methyl-dAMP (rxn56356)
a 1-acyl-sn-glycero-3-phospholipid (cpd39410): formula C4H6O7PR2, charge -1; SMILES *OP(=O)([O-])OC[C@H](O)COC(*)=O; synonyms 1-acyl-2-lyso-sn-glycero-3-phospholipid; ChEBI 169977; reaction: H2O + a glycerophospholipid <=> Carboxylic acid + a 1-acyl-sn-glycero-3-phospholipid (rxn56311)
(1R,6S)-isopiperitenol (cpd39411): formula C10H16O, charge 0; SMILES C=C(C)[C@@H]1CCC(C)=C[C@H]1O; InChIKey OLAKPNFIICOONC-VHSXEESVSA-N; synonyms (1R,6S)-3-methyl-6-(prop-1-en-2-yl)cyclohex-2-en-1-ol; (1R,6S)-p-mentha-1,8-dien-3-ol; ChEBI 169979; reaction: O2 + (+)-Limonene + reduced [NADPH--hemoprotein reductase] <=> H2O + H+ + (1R,6S)-isopiperitenol + oxidized [NADPH--hemoprotein reductase] (rxn56310)
an (R)-2-hydroxy-long-chain-fatty acyl-CoA (cpd39413): formula C23H33N7O18P3RS, charge -4; SMILES *C(=O)C(O)SCCNC(=O)CCNC(=O)[C@H](O)C(C)(C)COP(=O)([O-])OP(=O)([O-])OC[C@H]1O[C@@H](n2cnc3c(N)ncnc32)[C@H](O)[C@@H]1OP(=O)([O-])[O-]; ChEBI 170012; reaction: an (R)-2-hydroxy-long-chain-fatty acyl-CoA <=> Formyl-CoA + RCHO (rxn56316)